Curated chemical-gene interactions, Comparative Toxicogenomics Database
Organism: Rattus norvegicus

Interactions in context:
- the compound binds to and results in decreased activity of CHRNA7 protein (PMID 15542623)

Compound: alpha-conotoxin ImI (MeSH C087686)
